Increase, Mitochondrial dysfunction leads to Proteostasis, impaired (part 2 of 2)
- On the contrary to the increased α-synuclein levels observed in the midbrain, decreased α-synuclein levels were found in the cerebellums of PD patients when compared to controls, suggesting an imbalance of α-synuclein levels in different parts of the brain (Westerlund et al., 2008).
- Although mitochondrial alterations have been reported in PD patients (Ikawa et al., 2011) and disease models, it is not clear whether they represent a primary pathogenic mechanism. In particular, the critical interplay between mitochondrial dysfunction and oxidative stress, which has been widely reported in PD (Dias et al., 2013) and could constitute either a cause or a consequence of mitochondrial damage, hampers an effective comprehension of the above mentioned studies. Oxidative stress can constitute a bridge connecting mitochondrial dysfunction to the induction of α-synuclein misfolding, aggregation, and accumulation, but otherwise it may be also triggered by these latter events that in turn could induce mitochondrial alterations (Zhu and Chu, 2010; Dias et al., 2013).
- It is still unclear whether the involvement of α-synuclein in chronic MPTP toxicity reflects a physiological function for α-synuclein that has been activated in the wrong context, or whether α-synuclein produces an accidental pathogenicity that contributes to MPTP toxicity but is unrelated to the normal function of α-synuclein (Fornai et al., 2005).
- The inconsistent effects of MPP+ on autophagy (up or down regulation) are reported. It may be attributed to differences observed between immortalized cell lines and primary neurons, different timing or dose. While dysregulation of autophagy is always described, the direction is not clear. Further studies are required to clarify this issue.
- MPTP administration does not induce Lewy body formation (in contrast to rotenone) characteristic of PD, even after repeated injections (Drolet et al., 2004; Dauer et al., 2002).
- There is also controversy over whether the increase in autophagic markers is protective or, on the contrary, causative of neuronal death.
- MPP+ may have effects apart from CI inhibition, e.g., on microtubules but it is still unclear whether this is a primary effect. Indeed, MPP+ binds to microtubules in PC12 cells and inhibits their polymerization and stability (Cappelletti et al., 1999; Cappelletti et al., 2001).
- It is not clear whether microtubules disruption may be associated with α-synuclein aggregation since tubulin was shown to co-localize with α-synuclein in Lewy bodies. Furthermore, tubulin folding is dependent on ATP and GTP hydrolysis, and mitochondrial dysfunction with subsequent energy failure could trigger microtubules disruption. Cytoskeletal microtubule (MT) injury is likely to be responsible for altered rearrangement and movement of cell organelles, being a common feature of several neurodegenerative diseases including PD (Wade, 2009; Mattson et al., 1999).
- It is not clear whether rotenone could cause microtubules depolymerization in vivo and in vitro (Brinkley et al., 1974) by binding to the colchicine site on tubulin heterodimers (Marshall et al., 1978). Ren and Feng (2007) found that microtubule depolymerization induced by rotenone caused vesicle accumulation in the soma and kills neurons.

Quantitative understanding:
As described in the studies above (Empirical support for linkage) a quantitative or semi-quantitative relationship has been established between rotenone-induced mitochondrial dysfunction and the impairment of UPS/ALP function. Below some representative studies are reported as examples for how such quantitative evaluations can be performed.
- Human neuroblastoma SK-N-MC or human embryonic kidney (HEK) cells were exposed to rotenone at 100 nM for 24 or 48 hrs (for further details see Chou et al., 2010).
- PD patient-derived fibroblasts (vs Ctr fibroblasts) treated with rotenone (20 and 500 μM for 6 h for the evaluation of protein quality control system or 100 nM, 1 μM and 10 μM for 1 h for redox experiments) showed reduction of UPS function (as shown by higher induction of 20S proteasome activity in PD fibroblasts vs Ctr after both 20 and 500 μM rotenone administration). An increase of LC3-II accumulation in both groups (PD and Ctr) after exposure to 500 μM rotenone was observed suggesting that (Ambrosi et al. 2014).
- Human neuroblastoma cells (SK-N-MC) after short treatment with rotenone (1 week) elevated soluble α-synuclein protein (41 ± 16% increase) levels without changing mRNA levels, suggesting impairment of α-synuclein degradation via UPS. Chronic rotenone exposure (4 weeks) increased levels of insoluble α-synuclein (29 ± 9% increase) and ubiquitin (87 ± 14% increase) (Sherer et al., 2012).
- SHSY-5Y cells treated with rotenone (500 nM, 24 h) showed a ~2 fold increase in DCF fluorescence compared to untreated cells (indicative of intracellular ROS). Additionally, rotenone elevated cytosolic calcium (about 35-40% increase vs Ctr), ER-stress (about 45% increase vs Ctr), impaired UPS function (~3 fold increase of insoluble protein aggregate vs Ctr). Inhibition of Rac1 (Rho-like GTPase) mitigated the oxidative/nitrosative stress, prevented calcium-dependent ER-stress, and partially rescued UPS function (Pal et al. 2014).
- Human neuronal SH-SY5Y cells treated with rotenone (10 μM, for 24 hr showed accumulation of high molecular weight ubiquitinated bands (by immunoblotting – qualitative - assay), and increase of both mitochondrial- (~5 fold increase vs Ctr) and cytosolic- cytochrome c fractions (~1.2 fold increase vs Ctr). Rapamycin pre-treatment (3 μM, for 48 hr prior addition of rotenone) diminished rotenone-induced effects, as shown by enhanced degradation of ubiquitinated proteins, and reduced levels of cytosolic cytochrome c. Also, rapamycin promoted mitophagy (as shown by lysosome and mitochondria co-localization within the cells) (Pan et al. 2009).
Examples of quantitative evaluation of this KER
Fig.1. Dose and time dependent striatal proteasome activity after MPTP continuously infused upto 28 days measured by relative chymotrypsin-like, trypsin-like, and peptidyl-glutamyl-peptide hydrolysing (PGPH) proteasome activities in mice. Delayed and prolonged inhibition of proteasome activity after continuous MPTP administration (1, 5, or 30 mg/kg MPTP daily) for the indicated time periods. Asterisks indicate statistically significant differences (P _<0.05) from baseline proteasome activity (single asterisk) or from both baseline proteasome activity and activity after lower MPTP doses (1 and 5 mg/kg, daily, double asterisk; n =5 mice) (Fornai et al., 2005, Fig. 2 B).
Fig. 2. Effect of α-synuclein deletion on MPTP toxicity. Proteasome activity in control and alpha-synuclein KO mice continuously infused for 28 days with MPTP (30 mg/kg of body weight daily, striatum concentration approximately 13 uM). Proteasome activities in the substantia nigra are depicted as percent of control (means +/- SEMs) as a function of time after beginning of the infusions (five mice per group). Asterisks indicate statistically significantly different values (P < 0.05) from controls (Fornai et al., 2005).
Fig. 3. α-Synuclein levels were selectively increased in the ventral midbrain (VMB) region of rotenone-infused rats with or without lesion. α-Synuclein levels, as determined from Western blot analysis, from rotenone-treated rats were expressed as a percentage of values from control vehicle-infused rats. Results are mean ± SEM (n = 3 control, 6 rotenone with lesion, 3 rotenone with no lesion) *P < 0.05 vs. vehicle-infused rats (from Betarbet et al., 2006, Fig. 3A).
Fig. 4. Bar graph showing the effects of rotenone and lactacystin on α-synuclein levels after 4 weeks of rotenone exposure (5 nM) in vitro, on SK-N-MC human neuroblastoma cells. Rotenone alone increased α-synuclein levels, but lactacystin alone did not. α-Tocopherol attenuated the rotenone-induced increase in α-synuclein. Results are mean ± SEM (n = 4). *P < 0.05 vs. solvent-treated cells. CC, control cells; RC, rotenone-treated cells; C-Lac or CL, lactacystin treated cells; R-lac or RL, rotenone and lactacystin treated cells; R-AT, rotenone and α-tocopherol treated cells (from Betarbet et al., 2006, Fig. 5B).
Fig.5. Levels of ubiquitinated proteins were estimated in solubilized protein fractions from SK-N-MC cells collected at the end of each week of rotenone treatment (5 nM), using gel electrophoresis and immunoblotting. Quantitative analysis demonstrated significant increases in ubiquitinated protein levels 4 weeks after rotenone treatment and after proteasomal inhibition with lactacystin. Band intensities were expressed as % of control. Results represent mean ± SEM. *P < 0.05 compared to control (from Betarbet et al., 2006, Fig. 8C).
Fig. 6. Effects of rotenone on the activity of proteasome. Proteasome activity in the cytoplasmic fraction of cells treated with 25 nM (A) or 50 nM (B) rotenone was measured fluorometrically in the absence (open triangles and circles) or presence (solid triangles and circles) of exogenously added ATP (2 mM) (from Shamoto-Nagai et al., 2003, Fig. 6).
KE (upstream) Mitochondrial dysfunction | KE3 (downstream) Impaired proteostasis UPS inhibition (% approx.) measured by: | Comments | References
Rotenone (nM) (in vitro) | 26S UPS activity | + catalase (anti-oxidant) | HEK cells exposed for 2 4hr | Chou et al., 2010
10 | 24 | Not done | |
100 | 48 | Increased UPS activity by 40% | |
1000 | 60 | Not done | |
| 20S proteasome activity | SK-N-MC human neuronal cell line (exposed for 24 hr) | Chou et al., 2010
1 | 8 | |
50 | 4 | |
100 | 18 | |
500 | 22 | |
1000 | 24 | |
| 20S proteasome immune-reactivity decrease | |
10 | 22 | |
100 | 48 | |
100 | 70 | |
MPTP (in vivo) | Chymotrypsin-like UPS activities (at day 2) | |
1 mg/kg daily | 20 | Mice continuously infused with MPTP for 28 days | Fornai et al., 2005
5 mg/kg daily | 30 | |
30 mg/kg daily | 40 | |
| Trypsin-like UPS activities (at day 2) | |
1 mg/kg daily | 30 | |
5 mg/kg daily | 40 | |
30 mg/kg daily | 60 | |
| Peptidyl-glutamyl-peptide hydrolysing (PGPH) UPS activities (at day 2) | |
1 mg/kg daily | 20 | |
5 mg/kg daily | 20 | |
30 mg/kg daily | 30 | |
Table. 1. These studies showed that rotenone caused a reduction in UPS activity (measured by 26S and 20S proteasome activity) in a dose-dependent manner. Further studies showed that rotenone increases proteasome subunit degradation, but does not alter synthesis (Western blot and RT-PCR studies, reviewed in Chou et al., 2010). Dose- and time- dependent striatal proteasome activity is also shown after MPTP continuously infused up to 28 days measured by relative chymotrypsin-like, trypsin-like, and peptidyl-glutamyl-peptide hydrolysing (PGPH) proteasome activities in mice (Fornai et al. 2005).
- PD patient-derived fibroblasts (vs Ctr fibroblasts) showed reduction of UPS function (by ~33%) and higher accumulation of ubiquitinated proteins (by ~2 fold) in PD as compared to control fibroblasts at baseline. Treatment with rotenone (20, 500 μM, 6hr) caused a higher induction of 20S proteasome activity in PD fibroblasts vs Ctr. An increase of LC3-II accumulation (indicative of autophagic vesicle accumulation) in both groups (PD and Ctr) after exposure to 500 μM rotenone was observed (Ambrosi et al. 2014).
- Human neuroblastoma cells (SK-N-MC) after short treatment with rotenone (1 week) elevated soluble α-synuclein protein (41 ± 16% increase) levels without changing mRNA levels, suggesting impairment of α-synuclein degradation via UPS. Chronic rotenone exposure (4 weeks) increased levels of insoluble α-synuclein (29 ± 9% increase) and ubiquitin (87 ± 14% increase) (Sherer et al., 2012).
- SHSY-5Y cells treated with rotenone (500 nM, 24 h) showed a ~2 fold increase in DCF fluorescence compared to untreated cells (indicative of intracellular ROS). Additionally, rotenone elevated cytosolic calcium (about 35-40% increase vs Ctr), ER-stress (about 45% increase vs Ctr), impaired UPS function (~3 fold increase of insoluble protein aggregate vs Ctr). Inhibition of Rac1 (Rho-like GTPase) mitigated the oxidative/nitrosative stress, prevented calcium-dependent ER-stress, and partially rescued UPS function (Pal et al. 2014).
- Human neuronal SH-SY5Y cells treated with rotenone (10 μM, for 24 hr showed accumulation of high molecular weight ubiquitinated bands (by immunoblotting – qualitative - assay), and increase of both mitochondrial- (~5 fold increase vs Ctr) and cytosolic- cytochrome c fractions (~1.2 fold increase vs Ctr). Rapamycin pre-treatment (3 μM, for 48 hr prior addition of rotenone) diminished rotenone-induced effects, as shown by enhanced degradation of ubiquitinated proteins, and reduced levels of cytosolic cytochrome c. Also, rapamycin promoted mitophagy (as shown by lysosome and mitochondria co-localization within the cells) (Pan et al. 2009).

Taxonomic applicability:
The ubiquitin proteasome system is highly conserved in eukaryotes, from yeast to human. Ubiquitin is a small (8.5 kDa) regulatory protein that has been found in almost all tissues of eukaryotic organisms. For instance, drosophila has been used as PD model to study the role of ubiquitin in α-synuclein induced-toxicity (Lee et al., 2009). Human and yeast ubiquitin share 96% sequence identity. Neither ubiquitin nor the ubiquitination machinery are known to exist in prokaryotes. Autophagy is ubiquitous in eukaryotic cells and is the major mechanism involved in the clearance of oxidatively or otherwise damaged/worn-out macromolecules and organelles (Esteves et al., 2011). Due to the high degree of conservation, most of the knowledge on autophagy proteins in vertebrates is derived from studies in yeast (Klionsky et al., 2007). Autophagy is seen in all eukaryotic systems, including fungi, plants, slime mold, nematodes, fruit flies and insects, rodents (i.e., laboratory mice and rats), and humans. It is a fundamental and phylogenetically conserved self-degradation process that is characterized by the formation of double-layered vesicles (autophagosomes) around intracellular cargo for delivery to lysosomes and proteolytic degradation.

References:
Alvarez-Erviti L, Rodriguez-Oroz MC, Cooper JM et al. 2010. Chaperone-mediated autophagy markers in Parkinson disease brains. Arch Neurol. 67:1464–1472.
Ambrosi G, Ghezzi C, Sepe S, Milanese C, Payan-Gomez C, Bombardieri CR, Armentero MT, Zangaglia R, Pacchetti C, Mastroberardino PG, Blandini F. Bioenergetic and proteolytic defects in fibroblasts from patients with sporadic Parkinson's disease. Biochim Biophys Acta. 2014 Sep;1842(9):1385-94.
Bai Y, Hajek P, Chomyn A, Chan E, Seo BB, Matsuno-Yagi A,Yagi T, Attardi G. 2001. Lack of complex I activity in human cells carrying a mutation in MtDNA-encoded ND4 subunit is corrected by the Saccharomyces cerevisiae NADH-quinone oxidoreductase (NDI1) gene. J. Biol. Chem. 276: 38808– 38813.
Betarbet R, Canet-Aviles RM, Sherer TB, Mastroberardino PG, McLendon C, Kim JH, et al. 2006. Intersecting pathways to neurodegeneration in Parkinson’s disease: effects of the pesticide rotenone on DJ-1, α-synuclein, and the ubiquitin–proteasome system. Neurobiol Dis. 22:404–20.
Betarbet R., Sherer T.B., Greenamyre J.T. Ubiquitin-proteasome system and Parkinson's diseases. Exp. Neurol., 191 (Suppl.) (2005), pp. S17–S27
Betarbet R, Sherer TB, MacKenzie G, Garcia-Osuna M, Panov AV, Greenamyre JT. 2000. Chronic systemic pesticide exposure reproduces features of Parkinson’s disease. Nat Neurosci. 3:1301–6.
Borland MK, Trimmer PA, Rubinstein JD, Keeney PM, Mohanakumar KP, Liu L and Bennett JP. 2008. Chronic, low-dose rotenone reproduces lewy neurites found in early stages of Parkinson’s disease, reduces mitochondrial movement and slowly kills differentiated SH-SY5Y neural cells. Molecular Neurodegeneration. 3,(1) 21.
Bove J, Martinez-Vicente M, and Vila M. 2011. Fighting neurodegeneration with rapamycin: Mechanistic insights. Nat. Rev. Neurosci. 12:437–452.
Brinkley BR, Barham SS, Barranco SC, and Fuller GM. 1974. Rotenone inhibition of spindle microtubule assembly in mammalian cells,” Experimental Cell Research. 85(1)41–46.
Brownlees J, Ackerley S, Grierson AJ. Jacobsen NJ, Shea K, Anderton BH, Leigh PN, Shaw CE, Miller CC. 2002. Charcot- Marie-Tooth disease neurofilament mutations disrupt neurofilament assembly and axonal transport, Human Molecular Genetics, vol. 11, no. 23, pp. 2837–2844.
Calì T, Ottolini D, Negro A, Brini M. α-Synuclein controls mitochondrial calcium homeostasis by enhancing endoplasmic reticulum-mitochondria interactions. J Biol Chem. 2012 May 25;287(22):17914-29. doi: 10.1074/jbc.M111.302794. Epub 2012 Mar 27.
Cannon JR, Tapias V, Na HM, Honick AS, Drolet RE, and Greenamyre JT. 2009. “A highly reproducible rotenone model of Parkinson’s disease”. Neurobiology of Disease. 34(2) 279–290.
Cappelletti G, Maggioni MG, Maci R. 1999. Influence of MPP+ on the state of tubulin polymerisation in NGF-differentiated PC12 cells. J Neurosci Res. 56(1):28-35.
Cappelletti G, Pedrotti B, Maggioni MG, Maci R. 2001. Microtubule assembly is directly affected by MPP(+)in vitro. Cell Biol Int.25(10):981-4.
Chang DT, Honick AS, Reynolds IJ. 2006. Mitochondrial trafficking to synapses in cultured primary cortical neurons. J Neurosci. 26: 7035–7045.
Chen L, Jin J, Davis J, Zhou Y, Wang Y, Liu J, Lockhart PJ, Zhang J. 2007. Oligomeric α-synuclein inhibits tubulin polymerization. Biochem Biophys Res Commun. 356: 548–553.
Chen Y, McMillan-Ward E, Kong J, Israels SJ, Gibson SB. 2007. Mitochondrial electron-transport-chain inhibitors of complexes I and II induce autophagic cell death mediated by reactive oxygen species. J. Cell Sci. 120:4155–4166.
Cherra SJ,Kulich SM, Uechi G, Balasubramani M, Mountzouris J, Day BW, Chu CT. 2010. Regulation of the autophagy protein LC3 by phosphorylation. J. Cell Biol. 190:533–539.
Chiba Y., S. Takei, N. Kawamura, Y. Kawaguchi, K. Sasaki, S. Hasegawa-Ishii, A. Furukawa, M. Hosokawa, A. Shimada. Immunohistochemical localization of aggresomal proteins in glial cytoplasmic inclusions in multiple system atrophy. Neuropathol. Appl. Neurobiol., 38 (2012), pp. 559–571.
Chou AP, Li S, Fitzmaurice AG, Bronstein JM. 2010. Mechanisms of rotenone-induced proteasome inhibition. NeuroToxicology. 31:367–372.
Chu CT, Ji J, Dagda RK, Jiang JF, Tyurina YY, Kapralov AA, Tyurin VA, Yanamala N, Shrivastava IH, Mohammadyani D, Qiang Wang KZ, Zhu J, Klein-Seetharaman J, Balasubramanian K, Amoscato AA, Borisenko G, Huang Z, Gusdon AM, Cheikhi A, Steer EK, Wang R, Baty C, Watkins S, Bahar I, Bayır H, Kagan VE. 2013. Cardiolipin externalization to the outer mitochondrial membrane acts as an elimination signal for mitophagy in neuronal cells. Nat. Cell Biol. 15(10):1197-205.
Chu Y, Dodiya H, Aebischer P, Olanow CW, Kordower JH. 2009. Alterations in lysosomal and proteasomal markers in Parkinson’s disease: relationship to α-synuclein inclusions. Neurobiol Dis. 35(3):385-98.
Cole, N.B., Sciaky, N., Marotta, A., Song, J. & Lippincott-Schwartz, J. (1996) Golgi dispersal during microtubule disruption: regeneration of Golgi stacks at peripheral endoplasmic reticulum exit sites. Mol. Biol. Cell, 7, 631–650.
Cooper AA, Gitler AD, Cashikar A, Haynes CM, Hill KJ, Bhullar B, Liu K, Xu K, Strathearn KE, Liu F, Cao S, Caldwell KA, Caldwell GA, Marsischky G, Kolodner RD, LaBaer J, Rochet JC, Bonini NM, Lindquist S, 2006. a-Synuclein blocks ER-Golgi traffic and Rab1 rescues neuron loss in Parkinson’s models. Science, 313, 324–328
Coune PG, Bensadoun JC, Aebischer P, Schneider B, 2011. Rab1A over-expression prevents Golgi apparatus fragmentation and partially corrects motor de!cits in an alpha-synuclein based rat model of Parkinson’s disease. Journal of Parkinson’s Disease, 1, 373–387. doi: 10.3233/JPD-2011-11058
Crews L, Spencer B, Desplats P, Patrick C, Paulino A, Rockenstein E, Hansen L, Adame A, Galasko D, Masliah E. 2010. Selective molecular alterations in the autophagy pathway in patients with Lewy body disease and in models of α-synucleinopathy. PLoS One 19;5(2):e9313.
Dadakhujaev S, Noh HS, Jung EJ, Cha JY, Baek SM, Ha JH, Kim DR. 2010. Autophagy protects the rotenone-induced cell death in α-synuclein overexpressing SH-SY5Y cells. Neurosci. Lett. 472:47–52.
Dagda RK, Banerjee TD and Janda E. 2013. How Parkinsonian Toxins Dysregulate the Autophagy Machinery. Int. J. Mol. Sci. 14:22163-22189.
Danzer KM, Haasen D, Karow AR, Moussaud S, Habeck M, Giese A, Kretzschmar H, Hengerer B, Kostka M. 2007. Different species of α-synuclein oligomers induce calcium influx and seeding. The Journal of Neuroscience, 27(34):9220–9232.
Dauer W, Kholodilov N, Vila M, Trillat AC, Goodchild R, Larsen KE, Staal R, Tieu K, Schmitz Y, Yuan CA, Rocha M, Jackson-Lewis V, Hersch S, Sulzer D, Przedborski S, Burke R, Hen R. 2002. Resistance of alpha -synuclein null mice to the parkinsonian neurotoxin MPTP. Proc Natl Acad Sci U S A. 99(22):14524-9.
Ding Q, Keller JN, 2001. Proteasome inhibition in oxidative stress neurotoxicity: implications for heat shock proteins. 2001. Journal of Neurochemistry, 77, 1010–1017.
Domingues AF, Arduíno DM, Esteves AR, Swerdlow RH, Oliveira CR, Cardoso SM. Mitochondria and ubiquitin-proteasomal system interplay: relevance to Parkinson's disease. Free Radic Biol Med. 2008 Sep 15;45(6):820-5.
De Vos KJ, Grierson AJ, Ackerley S, and Miller CCJ. 2008. Role of axonal transport in neurodegenerative diseases, Annual Review of Neuroscience. 31:151–173.
De Vos KJ, Chapman AL, Tennant ME, Manser C, Tudor EL, Lau KF, Brownlees J, Ackerley S, Shaw PJ, McLoughlin DM, Shaw CE, Leigh PN, Miller CC, Grierson AJ. 2007. Familial amyotrophic lateral sclerosis-linked SOD1 mutants perturb fast axonal transport to reduce axonal mitochondria content”. Human Molecular Genetics. 16(22):2720–2728.
Dehay B, Bove J, Rodriguez-Muela N, Perier C, Recasens A, Boya P, Vila M. 2010. Pathogenic lysosomal depletion in Parkinson’s disease. J. Neurosci. 30:12535–12544.
Dias V, Junn E, and Mouradian MM. 2013. The role of oxidative stress in parkinson’s disease. Journal of Parkinson’s Disease. 3(4):461–491.
Drolet RE, Cannon JR, Montero L, and Greenamyre JT. 2009. Chronic rotenone exposure reproduces Parkinson’s disease gastrointestinal neuropathology. Neurobiology of Disease. 36(1):96–102.
Drolet RE, Behrouz B, Lookingland KJ, Goudreau JL, 2004. Mice lacking α-synuclein have an attenuated loss of striatal dopamine following prolonged chronic MPTP administration. Neurotoxicology. 25(5):761-9.
Duka T, Rusnak M, Drolet RE, Duka V, Wersinger C, Goudreau JL, and Sidhu A. 2006. α-synuclein induces hyperphosphorylation of Tau in the MPTP model of parkinsonism. FASEB J. 20, 2302–2312.
Esposito A, Dohm CP, Kermer P, Bähr M, Wouters FS. 2007. α-synuclein and its disease-related mutants interact differentially with the microtubule protein tau and associate with the actin cytoskeleton. Neurobiol Dis 26:521–531.
Esteves AR, Arduíno DM, Silva DF, Oliveira CR, Cardoso SM. 2011. Mitochondrial Dysfunction: The Road to Alpha-Synuclein Oligomerization in PD. Parkinsons Dis. 2011:693761.
Feng J, 2006. Microtubule: a common target for Parkin and Parkinson's disease toxins, Neuroscientist. 12(6)469–476.
Filomeni G, Graziani I, de Zio D, Dini L, Centonze D., Rotilio G, Ciriolo MR. 2012. Neuroprotection of kaempferol by autophagy in models of rotenone-mediated acute toxicity: Possible implications for Parkinson’s disease. Neurobiol. Aging. 33:767–785.
Follett J, Darlow B, Wong MB, Goodwin J, and Pountney DL. 2013. Potassium depolarization and raised calcium induces α-synuclein aggregates.. Neurotoxicity Research. 23(4)378–392.
Fornai F, Schlüter OM, Lenzi P, Gesi M, Ruffoli R, Ferrucci M, Lazzeri G, Busceti CL, Pontarelli F, Battaglia G, Pellegrini A, Nicoletti F, Ruggieri S, Paparelli A, Südhof TC. 2005. Parkinson-like syndrome induced by continuous MPTP infusion: Convergent roles of the ubiquitinproteasome system and _α-synuclein. PNAS. 102: 3413–3418.
Fujita KA, Ostaszewski M, Matsuoka Y, Ghosh S, Glaab E, Trefois C, Crespo I, Perumal TM, Jurkowski W, Antony PM, Diederich N, Buttini M, Kodama A, Satagopam VP, Eifes S, Del Sol A, Schneider R, Kitano H, Balling R. 2014. Integrating Pathways of Parkinson's Disease in a Molecular Interaction Map. Mol Neurobiol. 49:88–102. Giasson BI, Forman MS, Higuchi M, Golbe LI, Graves CL, Kotzbauer PT, Trojanowski JQ, Lee VM. 2003. Initiation and synergistic fibrillization of tau and α-synuclein. Science. 300:636–640.
Goodwin J, Nath S, Engelborghs Y, Pountney DL. 2013. Raised calcium and oxidative stress cooperatively promote α-synuclein aggregate formation. Neurochemistry International. 62(5)703–711.
Hasegawa M, Fujiwara H, Nonaka T, Wakabayashi K, Takahashi H. Lee VMY, Trojanowski JQ, Mann D, and Iwatsubo T. 2002. Phosphorylated R-synuclein is ubiquitinated in R-synucleinopathy lesions, J. Biol. Chem. 277:49071-49076.
Haskin J, Szargel R, Shani V, Mekies LN, Rott R, Lim GG, Lim KL, Bandopadhyay R, Wolosker H, Engelender S. AF-6 is a positive modulator of the PINK1/parkin pathway and is deficient in Parkinson's disease. Hum Mol Genet. 2013 May 15;22(10):2083-96.
Hetz C, Mollereau B, 2014. Disturbance of endoplasmic reticulum proteostasis in neurodegenerative diseases. Nature Reviews Journal of Neuroscience, 15, 233–249.
Höglinger GU, Carrard G, Michel PP, Medja F, Lombès A, Ruberg M, Friguet B, Hirsch EC. 2003. Dysfunction of mitochondrial complex I and the proteasome: interactions between two biochemical deficits in a cellular model of Parkinson’s disease. J. Neurochem. 86, 1297–1307.
Holtz WA, Turetzky JM, O’malley KL, 2008. Oxidative stress triggered unfolded protein response is upstream of intrinsic cell death evoked by parkinsonian mimetics. Journal of Neurochemistry, 99, 54–69.
Huang CL, Lee YC, Yang YC, Kuo TY, Huang NK, 2012. Minocycline prevents paraquat-induced cell death through attenuating endoplasmic reticulum stress and mitochondrial dysfunction. Toxicology Letters, 209, 203–210. doi: 10.1016/j.toxlet.2011.12.021
Ikawa M, Okazawa H, Kudo T, Kuriyama M, Fujibayashi Y, Yoneda M. 2011. “Evaluation of striatal oxidative stress in patients with Parkinson’s disease using [62Cu]ATSM PET” Nuclear Medicine and Biology. 38(7)945–951.
Jiang H, Cheng D, Liu W, Peng J, Feng J. 2010. Protein kinase C inhibits autophagy and phosphorylates LC3. Biochem. Biophys. Res. Commun.395:471–476.
Kawaguchi Y., J.J. Kovacs, A. McLaurin, J.M. Vance, A. Ito, T.P. Yao. The deacetylase HDAC6 regulates aggresome formation and cell viability in response to misfolded protein stress. Cell, 115 (2003), pp. 727–738.
Kim I, Rodriguez-Enriquez S, and Lemasters JJ. 2007. Selective degradation of mitochondria by mitophagy. Archives of Biochemistry and Biophysics. 462(2)245–253.
Lee HJ, Khoshaghideh F, Lee F, and Lee SJ. 2006. Impairment of microtubule-dependent trafficking by overexpression of α-synuclein. European Journal of Neuroscience. 24(11)3153–3162.
Lee CS, Tee LY, Warmke T, Vinjamoori A, Cai A, Fagan AM, Snider BJ, 2004. A proteasomal stress response: pretreatment with proteasome inhibitors increases proteasome activity and reduces neuronal vulnerability to oxidative injury. Journal of Neurochemistry, 91, 996–1006.
Lee HJ, Shin SY, Choi C, Lee YH, Lee SJ. 2002. Formation and removal of α-synuclein aggregates in cells exposed to mitochondrial inhibitors. J Biol Chem. 277:5411–5417.
Lim J, Kim HW, Youdim MB, Rhyu IJ, Choe KM, Oh YJ. 2011. Binding preference of p62 towards LC3-ll during dopaminergic neurotoxin-induced impairment of autophagic flux. Autophagy. 7:51–60.
Lin MT and Beal MF 2006.Mitochondrial dysfunction and oxidative stress in neurodegenerative diseases. Nature. 443:787-95.
Liu K, Shi N, Sun Y, Zhang T, Sun X. 2013. Therapeutic effects of rapamycin on MPTP-induced Parkinsonism in mice. Neurochem. Res. 38:201–207.
Lotharius J, and Brundin P. 2002. Pathogenesis of Parkinson’s disease: dopamine, vesicles and α-synuclein. Nat. Rev., Neurosci. 3, 932– 942.
Mader BJ, Pivtoraiko VN, Flippo HM, Klocke BJ, Roth KA, Mangieri LR, Shacka JJ. 2012. Rotenone inhibits autophagic flux prior to inducing cell death. ACS Chem Neurosci. 3:1063–1072.
Mandel S, Maor G, and Youdim MBH. 2004. Iron and α-synuclein in the substantia nigra ofMPTP-treated mice: effect of neuroprotective drugs R-apomorphine and green tea polyphenol (−)-epigallocatechin-3-gallate. Journal ofMolecular Neuroscience.24(3)401–416.
Marshall LE, and Himes RH. 1978. “Rotenone inhibition of tubulin self-assembly,” Biochimica et Biophysica Acta. 543(4)590–594.
Mattson MP, Pedersen WA, Duan W, Culmsee C, Camandola S. 1999. Cellular and molecular mechanisms underlying perturbed energymetabolismand neuronal degeneration in Alzheimer’s and Parkinson’s diseases. Annals of the New York Academy of Sciences. 893:154–175.
McNaught KS, Belizaire R, Isacson O, Jenner P, Olanow CW. 2003. Altered proteasomal function in sporadic Parkinson’s disease. Exp. Neurol. 179, 38– 46.
McNaught KS, Belizaire R, Jenner P, Olanow CW, Isacson O. 2002. Selective loss of 20S proteasome alpha-subunits in the substantia nigra pars compacta in Parkinson’s disease. Neurosci. Lett. 326, 155–158.
McNaught KS, Jenner P. 2001. Proteasomal function is impaired in substantia nigra in Parkinson’s disease. Neurosci. Lett. 297, 191– 194.
Miki Y., F. Mori, K. Tanji, A. Kakita, H. Takahashi, K. Wakabayashi. Accumulation of histone deacetylase 6, an aggresome-related protein, is specific to Lewy bodies and glial cytoplasmic inclusions. Neuropathology, 31 (2011), pp. 561–568.
Miller KE, and Sheetz MP. 2004. “Axonal mitochondrial transport and potential are correlated,” Journal of Cell Science, vol. 117, no. 13, pp. 2791–2804.
Müftüoglu M, Elibol B, Dalmizrak O, Ercan A, Kulaksiz G, Ogüs H, Dalkara T, Ozer N. Mitochondrial complex I and IV activities in leukocytes from patients with parkin mutations. Mov Disord. 2004 May; 19(5):544-8.
Nakata Y, Yasuda T, Fukaya M, Yamamori S, Itakura M, Nihira T, Hayakawa H, Kawanami A, Kataoka M, Nagai M, Sakagami H, Takahashi M, Mizuno Y, Mochizuki H. 2012. Accumulation of α-synuclein triggered by presynaptic dysfunction.The Journal of Neuroscience. 32(48):17186–17196.
Nath S, Goodwin J, Engelborghs Y, and Pountney DL. 2011. Raised calcium promotes α-synuclein aggregate formation. Molecular and Cellular Neuroscience. 46 (2):516–526.
Nogales E. 2000. Structural insights into microtubule function, Annual Review of Biochemistry, vol. 69, pp. 277–302.
Nonaka T, and Hasegawa M. 2009. A cellular model to monitor proteasome dysfunction by α-synuclein. Biochemistry. 48(33) 8014–8022.
Obashi K, and Okabe S. 2013 Regulation of mitochondrial dynamics and distribution by synapse position and neuronal activity in the axon. European Journal of Neuroscience. 38(3) 2350–2363, 2013.
Osna NA, Haorah J, Krutik VM, Donohue TM. Jr 2004. Peroxynitrite alters the catalytic activity of rodent liver proteasome in vitro and in vivo. Hepatology. 40:574–82.
Pal R, Monroe TO, Palmieri M, Sardiello M, Rodney GG. Rotenone induces neurotoxicity through Rac1-dependent activation of NADPH oxidase in SHSY-5Y cells. FEBS Lett. 2014 Jan 31;588(3):472-81.
Pan T, Rawal P, Wu Y, Xie W, Jankovic J, Le W. 2009. Rapamycin protects against rotenone-induced apoptosis through autophagy induction. Neuroscience. 164:541–551.
Pan T, Kondo S, Le W, Jankovic J. 2008. The role of autophagy-lysosome pathway in neurodegeneration associated with Parkinson’s disease. Brain. 131, 1969-1978.
Pan-Montojo F, Schwarz M, Winkler C, Arnhold M, O'Sullivan GA, Pal A, Said J, Marsico G, Verbavatz JM, Rodrigo-Angulo M, Gille G, Funk RH, Reichmann H. 2012. Environmental toxins trigger PD-like progression via increased alphasynuclein release from enteric neurons in mice. Scientific Reports. 2, 898.
Pan-Montojo FJ, and Funk RHW. 2010. Oral administration of rotenone using a gavage and image analysis of α-synuclein inclusions in the enteric nervous system. Journal of Visualized Experiments, no. 44, article 2123.
Paxinou E, Chen Q, Weisse M, Giasson BI, Norris EH, Rueter SM, Trojanowski JQ, Lee VM. 2001. Ischiropoulos H. Induction of alpha-synuclein aggregation by intracellular nitrative insult. J Neurosci.21(20):8053-61.
Payton JE, Perrin RJ, Clayton DF, and George JM. 2001. Protein-protein interactions of α-synuclein in brain homogenates and transfected cells. Molecular Brain Research. 95(1-2):138–145.
Poppek D, Grume T, 2006. Proteosomal defense of oxidative protein modi!cations. Antioxidants & Redox Signaling, 8, 173–184.
Powers ET1, Morimoto RI, Dillin A, Kelly JW, Balch WE. 2009.. Biological and Chemical Approaches to Diseases of Proteostasis Deficiency. Ann. Rev. Biochem 78: 959–91.
Prasad K, Winnik B, Thiruchelvam MJ, Buckley B, Mirochnitchenko O, 2007. Prolonged toxicokinetics and toxicodynamics of paraquat in mouse brain, 115, 1448–1453.
Qureshi HY and Paudel HK. 2011. Parkinsonian neurotoxin 1- methyl-4-phenyl-1,2,3,6-tetrahydropyridine (MPTP) and alphasynuclein mutations promote Tau protein phosphorylation at Ser262 and destabilize microtubule cytoskeleton in vitro. J Biol Chem 286:5055–5068.
Ren Y, and Feng J. 2007. Rotenone selectively kills serotonergic neurons through a microtubule-dependent mechanism. Journal of Neurochemistry. 103(1)303–311.
Richter-Landsberg C, Leyk J. Inclusion body formation, macroautophagy, and the role of HDAC6 in neurodegeneration. Acta Neuropathol. 2013 Dec;126(6):793-807.
Rideout HJ, Larsen KE, Sulzer D, Stefanis L. 2001.Proteasomal inhibition leads to formation of ubiquitin/a-synuclein-immunoreactive inclusions in PC12 cells. Journal of Neurochemistry. 78, 899±908.
Saha AR, Hill J, Utton MA, Asuni AA, Ackerley S, Grierson AJ, Miller CC, Davies AM, Buchman VL, Anderton BH, Hanger DP. 2004.Parkinson’s disease α-synuclein mutations exhibit defective axonal transport in cultured neurons. Journal of Cell Science. 117(7):1017–1024.
Saotome M, Safiulina D, Szabadkai G, Das S, Fransson A, Aspenstrom P, Rizzuto R, Hajnoczky G. 2008. Bidirectional Ca2þ-dependent control of mitochondrial dynamics by the Miro GTPase. Proc Natl Acad Sci 105: 20728–20733.
Sarkar S, Chigurupati S, Raymick J, Mann D, Bowyer JF, Schmitt T, Beger RD, Hanig JP, Schmued LC, Paule MG. 2014. Neuroprotective effect of the chemical chaperone, trehalose in a chronic MPTP-induced Parkinson’s disease mouse model. Neurotoxicology 44C:250–262.
Scarffe LA, Stevens DA, Dawson VL, Dawson TM. Parkin and PINK1: much more than mitophagy. Trends Neurosci. 2014 Jun;37(6):315-24.
Schapira AH. 2006. Etiology of Parkinson's disease. Neurology. 66:S10-23.
Seo BB, Nakamaru-Ogiso E, Flotte TR, Yagi T, Matsuno-Yagi A. 2002. A single-subunit NADH-quinone oxidoreductase renders resistance to mammalian nerve cells against complex I inhibition. Mol. Ther. 6, 336–341.
Seo BB, Wang J, Flotte TR, Yagi T, Matsuno-Yagi A. 2000. Use of the NADH-quinone oxidoreductase (NDI1) gene of Saccharomyces cerevisiae as a possible cure for complex I defects in human cells. J. Biol. Chem. 275, 37774–37778.
Shamoto-Nagai M, Maruyama W, Kato Y, Isobe K, Tanaka M, Naoi M, Osawa T. 2003. An inhibitor of mitochondrial complex I, rotenone, inactivates proteasome by oxidative modification and induces aggregation of oxidized proteins in SH-SY5Y cells. J Neurosci Res. 74:589–97.
Sherer TB, Betarbet R, Stout AK, Lund S, Baptista M, Panov AV, Cookson MR, Greenamyre JT. 2002. An in vitro model of Parkinson's disease: linking mitochondrial impairment to altered alpha-synuclein metabolism and oxidative damage. J Neurosci. 22(16):7006-15.
Sherer TB, Betarbet R, Testa CM, Seo BB, Richardson JR, Kim JH, Miller GW, Yagi T, Matsuno-Yagi A, Greenamyre JT. 2003. Mechanism of toxicity in rotenone models of Parkinson’s disease. J Neurosci. 23: 10756–64.
Song L and Cortopassi G. 2015. Mitochondrial complex I defects increase ubiquitin in substantia nigra. Brain Res. 12;1594:82-91.
Stamer K, Vogel R, Thies E, Mandelkow E, and.Mandelkow EM. 2002 Tau blocks traffic of organelles, neurofilaments, and APP vesicles in neurons and enhances oxidative stress,” Journal of Cell Biology. 156(6):1051–1063.
Stefanis L, Larsen KE, Rideout HJ, Sulzer D, and Greene LA. 2001. Expression of A53T mutant but not wild-type α-synuclein in PC12 cells induces alterations of the ubiquitindependent degradation system, loss of dopamine release, and autophagic cell death. Journal of Neuroscience, vol. 21, no. 24, pp. 9549–9560, 2001.
Sun F, Anantharam V, Latchoumycandane C, Kanthasamy A, Kanthasamy AG. 2005. Dieldrin induces ubiquitin-proteasome dysfunction in α-synuclein overexpressing dopaminergic neuronal cells and enhances susceptibility to apoptotic cell death. J Pharmacol Exp Ther. 315(1):69-79.
Szabadkai G, Simoni AM, Bianchi K, De Stefani D, Leo S, Wieckowski MR, Rizzuto R. 2006. Mitochondrial dynamics and Ca2þ signaling. Biochim Biophys Acta 1763: 442–449.
Szweda PA, Friguet B, Szweda LI. 2002. Proteolysis, free radicals, and aging. Free Radic Biol Med. 33:29–36.
Taira T, Saito Y, Niki T, Iguchi-Ariga SM, Takahashi K, Ariga H, 2004. DJ-1 has a role in antioxidative stress to prevent cell death. European Molecular Biology Organization Reports (EMBO), 5, 213–218.
Thomas B, Banerjee R, Starkova NN, Zhang SF, Calingasan NY, Yang L, Wille E, Lorenzo BJ, Ho DJ, Beal MF, Starkov A. Mitochondrial permeability transition pore component cyclophilin D distinguishes nigrostriatal dopaminergic death paradigms in the MPTP mouse model of Parkinson's disease. Antioxid Redox Signal. 2012, 16(9):855-68.
Tristão FS, Amar M, Latrous I, Del-Bel EA, Prediger RD, Raisman-Vozari R. 2014. Evaluation of nigrostriatal neurodegeneration and neuroinflammation following repeated intranasal 1-methyl-4-phenyl-1,2,3,6-tetrahydropyridine (MPTP) administration in mice, an experimental model of Parkinson’s disease. Neurotoxicity Research. 25(1) 24–32.
Vekrellis K, Xilouri M, Emmanouilidou E, Rideout HJ, Stefanis L. 2011. Pathological roles of α-synuclein in neurological disorders. Lancet Neurol. 10:1015–1025.
Wade RH. 2009. On and around microtubules: an overview. Molecular Biotechnology. 43(2) 177–191.
Wang XF, Li S, Chou AP, Bronstein JM. 2006. Inhibitory effects of pesticides on proteasome activity: implication in Parkinson’s disease. Neurobiol Dis. 23:198–205.
Westerlund M, Belin AC, Anvret A, Håkansson A, Nissbrandt H, Lind C, Sydow O, Olson L, Galter D. 2008.Cerebellar alpha-synuclein levels are decreased in Parkinson's disease and do not correlate with SNCA polymorphisms associated with disease in a Swedish material. FASEB J. 22(10):3509-14.
Wu F., Xu HD,_ Guan JJ, Hou YS, Gu JH, Zhen XC and Qin ZH. 2015 Rotenone impairs autophagic flux and lysosomal functions in Parkinsons's disease. Neuroscience. 284: 900–911.
Yang W, Tiffany-Castiglioni E, 2007. The bipyridyl herbicide paraquat induces proteasome dysfunction in human neuroblastoma SH-SY5Y cells. Journal of Toxicology and Environmental Health. Part A, 70, 1849–1857.
Yang W, Chen L, Ding Y, Zhuang X, Kang UJ, 2007. Paraquat induces dopaminergic dysfunction and proteasome impairment in DJ-1 de!cient mice. Human Molecular Genetics, 16, 2900–2910.
Yi M, Weaver D, Hajnoczky G. 2004. Control of mitochondrial motility and distribution by the calcium signal: A homeostatic circuit. J Cell Biol 167: 661–672.
Yu WH, Dorado B, Figueroa HY, Wang L, Planel E, Cookson MR, Clark LN, Clark LN, Duff KE. 2009. Metabolic activity determines efficacy of macroautophagic clearance of pathological oligomeric α-synuclein. Am J Pathol. 175:736–747.
Yuan YH, Yan WF, Sun JD, Huang JY, Mu Z, Chen NH. 2015.The molecular mechanism of rotenone-induced α-synuclein aggregation: emphasizing the role of the calcium/GSK3β pathway. Toxicol Lett. 233(2):163-71.
Zaltieri M, Longhena F, Pizzi M, Missale C, Spano P, Bellucci A. 2015. Mitochondrial Dysfunction and α-Synuclein Synaptic Pathology in Parkinson's Disease: Who's on First? Parkinsons Dis. 2015:108029.
Zhang H, Duan C, Yang H. Defective autophagy in Parkinson's disease: lessons from genetics. Mol Neurobiol. 2015 Feb;51(1):89-104. doi: 10.1007/s12035-014-8787-5.
Zhang L, Shimoji M, Thomas B, Moore DJ, Yu SW, Marupudi NI, Torp R, Torgner IA, Ottersen OP, Dawson TM, Dawson VL, 2005. Mitochondrial localization of the Parkinson’s disease related protein DJ-1: implications for pathogenesis. Human Molecular Genetics, 14, 2063–2073.
Zhu J and Chu CT. 2010. “Mitochondrial dysfunction in Parkinson’s disease,” Journal of Alzheimer’s Disease. 20(2):S325–S334.
Zhu JH, Gusdon AM, Cimen H, van Houten B, Koc E, Chu CT. 2012. Impaired mitochondrial biogenesis contributes to depletion of functional mitochondria in chronic MPP+ toxicity: Dual roles for ERK1/2. Cell Death Dis. 2012;3:e312.
Zhu JH, Horbinski C, Guo F, Watkins S, Uchiyama Y, Chu CT. 2007.Regulation of autophagy by extracellular signal-regulated protein kinases during 1-methyl-4-phenylpyridinium-induced cell death. Am. J. Pathol. 170:75–86.